Methysergide
Rattus norvegicus, Comparative Toxicogenomics Database, MeSH D008784

Methysergide affects the activity of protein:
- Calca (PMID 10075105)

Methysergide binds to protein:
- Htr1b (PMID 11888550)

Interactions in context:
- Methysergide promotes the reaction [Phenylephrine binds to and results in increased activity of ADRA1A protein] (PMID 16545797)
